xylitol degradation II

Organisms with evidence: not recorded in this copy
Source: MetaCyc
The source copy stores no step order; order and directions below are inferred from shared metabolites.

Identifier: PWY-8393
Pathway class: Xylitol Degradation
Expected taxonomic range: Bacillota
Key reactions: xylitol dehydrogenase

Steps:
1. an [HPr protein]-Nπ-phospho-L-histidine + xylitol [out] => xylitol 5-phosphate + an [HPr]-L-histidine (EC 2.7.1.-; RXN-23376)
   enzyme: D-xylitol PTS permease, gene not recorded
2. xylitol 5-phosphate + NAD+ <=> D-xylulose 5-phosphate + NADH + H+ (EC 1.1.1.301; RXN-23378)
   enzyme: xylitol 5-phosphate dehydrogenase, gene not recorded
